Category: Basal cell carcinoma
Organism: Homo sapiens
Source: DisGeNet, disease

Members (35):
ASIP, BAP1, CLPTM1L, DDB2, ERBB2, ERCC2, ERCC3, ERCC4, ERCC5, FBXW7, GLI2, IL6, KRT17, KRT5, LATS1, MC1R, MYCN, PIK3CA, PPP6C, PTCH1, PTCH2, PTPN14, RASA1, RB1, SLC45A2, SMO, STAT5B, SUFU, TERT, TP53, TYR, WHR1, XPA, XPC, XRCC3